Organism: Saccharomyces cerevisiae S288C
Source: CYC2008 curated catalogue

Subunits:
SEC65
SRP14
SRP21
SRP54
SRP68
SRP72

Method: Co-purification
References: PMID 7925282

Complex: Signal recognition particle (SRP)